Type: synthetic organic, approved drug

Targets:
- M2 receptor [CHRM2] (allosteric modulator, negative; pKd 5.9-6.3; human; PMID 7651370, 990587)
- M2 receptor [CHRM2] (allosteric modulator, negative; pKi 5.8-7.6; human; PMID 7651370, 9454790, 12815174, 990587, 30213802)
- M2 receptor [Chrm2] (allosteric modulator, negative; pKi 5.6; rat; PMID 9454790)
- nicotinic acetylcholine receptor α1 subunit [CHRNA1] (channel blocker; pIC50 6.0; human; (α1)2β1γδ and (α1)2β1δε)

Ligand: gallamine